A KEGG ortholog group

Functional classification
KEGG Orthology (KO) > Brite Hierarchies > Protein families: genetic information processing > Chaperones and folding catalysts
Chaperones and folding catalysts > Heat shock proteins > HSP40 / DNAJ

This ortholog is DnaJ homolog subfamily B member 3.
KEGG ortholog K09509
Symbol: DNAJB3

Genes in model organisms
Mus musculus (house mouse): Dnajb3
Rattus norvegicus (rat): Dnajb3

References
Berruti G et al. MSJ-1, a new member of the DNAJ family of proteins, is a male germ cell-specific gene product. Exp Cell Res 239:430-41 (1998) PMID:9521861
